MNXR120503: reaction in the MetaNetX namespace

Reaction: naphtopyrone YWA1 = H(+) + norrubrofusarin + H2O
Mass and charge balanced.
Compounds:
- naphtopyrone YWA1 (MNXM128792; chebi:133763), C14H12O6, charge 0, SMILES CC1(O)CC(=O)C2=C(O)C3=C(O)C=C(O)C=C3C=C2O1
- H(+) (MNXM1; mnx:PROTON), H, charge 1, SMILES [H+]
- norrubrofusarin (MNXM64955; chebi:145839), C14H9O5, charge -1, SMILES CC1=CC(=O)C2=C(C=C3C=C(O)C=C(O)C3=C2[O-])O1
- H2O (WATER; mnx:WATER), H2O, charge 0, SMILES [H]O[H]
EC numbers: 4.2.1

The same reaction in each source database:
- MetaCyc RXN-16922: YWA1 => nor-rubrofusarin + H2O
- Rhea 62680: naphtopyrone YWA1 = norrubrofusarin + H2O + H(+)
- ModelSEED rxn42344: 2,5,6,8-tetrahydroxy-2-methyl-2H,3H,4H-naphtho[2,3-b]pyran-4-one = H2O + H+ + Norrubrofusarin
